Ortholog: alpha-subunit of trans-3-chloroacrylic acid dehalogenase
KEGG ortholog K14419
Symbol: caaD1
EC: 3.8.1.-

Reactions catalysed
  trans-3-Chloroacrylic acid + H2O <=> Hydrochloric acid + 3-Oxopropanoate (R05371)

Pathways
  Chloroalkane and chloroalkene degradation (map00625)
  Metabolic pathways (map01100)
  Microbial metabolism in diverse environments (map01120)

Functional classification
  Enzymes > 3. Hydrolases > 3.8  Acting on halide bonds > 3.8.1  In carbon-halide compounds > 3.8.1.-

Cross-references
  RN: R05371
  GO: 0018776

References
  Poelarends GJ et al. trans-3-Chloroacrylic acid dehalogenase from Pseudomonas pavonaceae 170 shares structural and mechanistic similarities with 4-oxalocrotonate tautomerase. J Bacteriol 183:4269-77 (2001) doi:10.1128/JB.183.14.4269-4277.2001
